A lipid-related gene of Danio rerio (LIPID MAPS Proteome Database).

Similarity: Belongs to the nuclear hormone receptor family.
Similarity: Contains nuclear receptor DNA-binding domain.
GO function: bile acid binding (IDA); ligand-activated sequence-specific DNA binding RNA polymerase II transcription factor activity (IDA); sequence-specific DNA binding (IEA); steroid hormone receptor activity (IEA); thyroid hormone receptor activity (IEA); zinc ion binding (IEA)
GO process: intracellular receptor signaling pathway (IDA); regulation of transcription, DNA-templated (IDA)
GO component: nucleus (IEA)
Domains: Nuclear hormone receptor, ligand-binding; Nuclear hormone receptor, ligand-binding, core; Steroid hormone receptor; Thyroid hormone receptor; Zinc finger, NHR/GATA-type; Zinc finger, nuclear hormone receptor-type

The entry described above is nr1h4, nuclear receptor subfamily 1, group H, member 4 (Danio rerio).